RHEA:18613: 4-methoxybenzoate monooxygenase (O-demethylating)

Enzyme classification: EC 1.14.99.15, 4-methoxybenzoate monooxygenase (O-demethylating)
Equation: 4-methoxybenzoate + AH2 + O2 = 4-hydroxybenzoate + formaldehyde + A + H2O
Left side:
- 4-methoxybenzoate: CHEBI:16639; formula C8H7O3, charge -1; SMILES COc1ccc(C(=O)[O-])cc1
- AH2 [hydrogen donor]: CHEBI:17499; formula H2R, charge 0; SMILES [H]*[H]
- O2 [dioxygen]: CHEBI:15379; formula O2, charge 0; SMILES O=O
Right side:
- 4-hydroxybenzoate: CHEBI:17879; formula C7H5O3, charge -1; SMILES O=C([O-])c1ccc(O)cc1
- formaldehyde: CHEBI:16842; formula CH2O, charge 0; SMILES C=O
- A [hydrogen acceptor]: CHEBI:13193; formula R, charge 0; SMILES *
- H2O [water]: CHEBI:15377; formula H2O, charge 0; SMILES O
Reaction SMILES (left to right): COC1=CC=C(C(=O)[O-])C=C1.[H]*[H].O=O>>O=C([O-])C1=CC=C(O)C=C1.[H]C([H])=O.*.[H]O[H]
Status: approved, chemically balanced.
Gene Ontology function: GO:0018690 4-methoxybenzoate monooxygenase (O-demethylating) activity
Cross-references: MetaCyc 1.14.99.15-RXN; KEGG R01306

Enzymes curated in Swiss-Prot (2 proteins, 2 organisms):
- Rhodococcus jostii (strain RHA1): pbdA, 4-methoxybenzoate O-demethylase PbdA (Q0SCI3; experimental; PMID:39307304)
- Rhodopseudomonas palustris (strain ATCC BAA-98 / CGA009): cyp199a2, Cytochrome p450 CYP199A2 (Q6N8N2; experimental; PMID:16472768, PMID:18762195)

Literature: PMID:6273164, PMID:39307304, PMID:188654, PMID:25369
